Organism: Homo sapiens

Regulation collected from pathway and interaction resources:
MAPK14 (Mitogen-activated protein kinase 14) acts on [this gene product] [HPRD, PhosphoPoint, SPIKE; PMID 9878398, 16189514]
MAPK8 (Mitogen-activated protein kinase 8) inhibits [this gene product] [InnateDB, PhosphoSite, SIGNOR, iPTMnet; PMID 20510162]
Phosphorylation at Ser140 by MAPK8 [PhosphoSite, SIGNOR; PMID 20510162]
Phosphorylation at Ser164 by MAPK8 [PhosphoSite]
Binding partners, no direction known: [this gene product] [HINT, HPRD; PMID 10852899]; AIMP2 [HINT, HPRD, HuRI, IntAct; PMID 33961781, 12729910, 12819782, 9878398, 25416956]; OPTN [HINT, HuRI; PMID 33961781]; RARS1 [BioGRID, HINT, HPRD, HuRI, Lit-BM-17; PMID 10358004, 17443684, 25288775, 33961781]

Intercellular roles and location: ecm, extracellular, intracellular, ligand, receptor, secreted

Target: AIMP1
Identifier: Q12904
Protein name: Aminoacyl tRNA synthase complex-interacting multifunctional protein 1